Organism: Homo sapiens

Regulation collected from pathway and interaction resources:
- Binding partners, no direction known: [this gene product] [HINT, MPPI; PMID 11071806, 929417, 9294179]

Target: Q15401
Identifier: Q15401